Acetyl-CoA biosynthesis in Microcystis aeruginosa (strain NIES-843 / IAM M-2473)

Class: Metabolic intermediate biosynthesis

Sub-pathway: acetyl-CoA from acetate
Step 1 of 2: Acetate kinase, gene ackA (MAE_02800), UniProt B0JMT8, EC 2.7.2.1
  acetate + ATP = acetyl phosphate + ADP [RHEA:11352]
  Cofactors: Mg(2+), Mn(2+)
  Location: Cytoplasm
  Evidence for the pathway: by sequence model
